RET signaling

Organism: Homo sapiens
Source: Reactome R-HSA-8853659

Parent pathway: Axon guidance

The RET proto-oncogene encodes a receptor tyrosine kinase expressed primarily in urogenital precursor cells, spermatogonocytes, dopaminergic neurons, motor neurons and neural crest progenitors and derived cells. . It is essential for kidney genesis, spermatogonial self-renewal and survivial, specification, migration, axonal growth and axon guidance of developing enteric neurons, motor neurons, parasympathetic neurons and somatosensory neurons (Schuchardt et al. 1994, Enomoto et al. 2001, Naughton et al. 2006, Kramer et al. 2006, Luo et al. 2006, 2009). RET was identified as the causative gene for human papillary thyroid carcinoma (Grieco et al. 1990), multiple endocrine neoplasia (MEN) type 2A (Mulligan et al. 1993), type 2B (Hofstra et al. 1994, Carlson et al. 1994), and Hirschsprung's disease (Romeo et al. 1994, Edery et al. 1994).
RET contains a cadherin-related motif and a cysteine-rich domain in the extracellular domain (Takahashi et al. 1988). It is the receptor for members of the glial cell-derived neurotrophic factor (GDNF) family of ligands, GDNF (Lin et al. 1993), neurturin (NRTN) (Kotzbauer et al. 1996), artemin (ARTN) (Baloh et al. 1998), and persephin (PSPN) (Milbrandt et al. 1998), which form a family of neurotrophic factors. To stimulate RET, these ligands need a glycosylphosphatidylinositol (GPI)-anchored co-receptor, collectively termed GDNF family receptor-alpha (GFRA) (Treanor et al. 1996, Jing et al. 1996). The four members of this family have different, overlapping ligand preferences. GFRA1, GFRA2, GFRA3, and GFRA4 preferentially bind GDNF, NRTN, ARTN and PSPN, respectively (Jing et al. 1996, 1997, Creedon et al. 1997, Baloh et al. 1997, 1998, Masure et al. 2000). The GFRA co-receptor can come from the same cell as RET, or from a different cell. When the co-receptor is produced by the same cell as RET, it is termed cis signaling. When the co-receptor is produced by another cell, it is termed trans signaling. Cis and trans activation has been proposed to diversify RET signaling, either by recruiting different downstream effectors or by changing the kinetics or efficacy of kinase activation (Tansey et al. 2000, Paratcha et al. 2001). Whether cis and trans signaling has significant differences in vivo is unresolved (Fleming et al. 2015). Different GDNF family members could activate similar downstream signaling pathways since all GFRAs bind to and activate the same tyrosine kinase and induce coordinated phosphorylation of the same four RET tyrosines (Tyr905, Tyr1015, Tyr1062, and Tyr1096) with similar kinetics (Coulpier et al. 2002). However the exact RET signaling pathways in different types of cells and neurons remain to be determined.
PMID: 25838128, 10774729, 11182089, 16237148, 3078962, 9883723, 7906417, 8674117, 8099202, 11713247, 17036197, 10958791, 9407096, 11641220, 8114940, 8657309, 9192684, 15013219, 8114939, 20064391, 2406025, 16600854, 8493557, 17553423, 8114938, 9182803, 7906866, 9491986, 8945474

Steps in order:

(1) RET binds GFRA4
RET is a receptor tyrosine kinase with a cadherin-related motif and a cysteine-rich domain in the extracellular domain (Takahashi et al. 1988). It is the receptor for members of the glial cell-derived neurotrophic factor (GDNF) family of ligands (Lin et al. 1993, Kotzbauer et al. 1996, Baloh et al. 1998, Milbrandt et al. 1998). RET can only bind these ligands in the presence of a co-receptor from the family of glycosylphosphatidylinositol (GPI)-anchored co-receptors collectively termed GDNF family receptor-alpha (GFRA) (Treanor et al. 1996, Jing et al. 1996, Plaza-Menacho et al. 2006). Early models proposed that GDNF formed a complex with GFRA1 and subsequently recruited RET (Massagué et al. 1996). Current models suggest that GFRA and RET preassociate before ligand binding, based on binding and site-directed mutagenesis studies (Eketjäll et al. 1999, Cik et al. 2000). An alternative model suggests that GPI-anchored GFRA recruits RET to lipid rafts after GDNF stimulation (Tansey et al. 2000). The stoichiometry as well as the kinetics of ligand-receptor complex formation are not well understood. It is believed that all GDNF family members interact with their cognate co-receptor and activate RET in a similar manner to GDNF (Airaksinen & Saarma 2002).
Reaction: RET + GFRA4 -> RET:GFRA4
Compartment: plasma membrane
Where:
  RET:GFRA4 = complex of RET, GFRA4
PMID: 10774729, 11988777, 8657309, 10829012, 3078962, 9883723, 10545102, 8657299, 8674117, 16979782, 8493557, 9491986, 8945474
Leads to: step 2

(2) PSPN binds RET:GFRA4
Persephin (PSPN) is a ligand for GDNF family receptor-alpha (GFRA) 4 (Milbrandt et al. 1998, Masure et al. 2000).
Reaction: RET:GFRA4 [plasma membrane] + PSPN [extracellular region] -> RET:GFRA4:PSPN [plasma membrane]
Where:
  RET:GFRA4:PSPN = complex of RET:GFRA4, PSPN
PMID: 10958791, 9491986
Leads to: step 7

(3) RET binds GFRA1,GFRA2
RET is a receptor tyrosine kinase with a cadherin-related motif and a cysteine-rich domain in the extracellular domain (Takahashi et al. 1988). It is the receptor for members of the glial cell-derived neurotrophic factor (GDNF) family of ligands (Lin et al. 1993, Kotzbauer et al. 1996, Baloh et al. 1998, Milbrandt et al. 1998). RET can only bind these ligands in the presence of a co-receptor from the family of glycosylphosphatidylinositol (GPI)-anchored co-receptors collectively termed GDNF family receptor-alpha (GFRA) (Treanor et al. 1996, Jing et al. 1996, Plaza-Menacho et al. 2006). Earlier models proposed that GDNF formed a complex with GFRA1 and subsequently recruited RET (Massagué et al. 1996). Current models suggest that GFRA and RET preassociate before ligand binding, based on binding and site-directed mutagenesis studies (Eketjäll et al. 1999, Cik et al. 2000). An alternative model suggests that GPI-anchored GFRA recruits RET to lipid rafts after GDNF stimulation (Tansey et al. 2000). The stoichiometry as well as the kinetics of ligand-receptor complex formation are not well understood. It is believed that all GDNF family members interact with their cognate co-receptor and activate RET in a similar manner to GDNF (Airaksinen & Saarma 2002).
Reaction: RET + GFRA1, GFRA2 -> RET:GFRA1,GFRA2
Compartment: plasma membrane
Where:
  GFRA1, GFRA2 = any of GFRA1, GFRA2
  RET:GFRA1,GFRA2 = complex of RET, GFRA1, GFRA2
PMID: 10774729, 11988777, 8657309, 10829012, 9883723, 3078962, 10545102, 9192684, 8657299, 8674117, 16979782, 8493557, 9491986, 8945474
Leads to: step 4

(4) GDNF,NRTN bind RET:GFRA1,GFRA2
Glial cell-derived neurotrophic factor (GDNF) (Lin et al. 1993) and neurturin (NRTN) (Kotzbauer et al. 1996) are ligands for GDNF family receptor-alpha (GFRA) 1 and 2 (Jing et al. 1996, 1997, Creedon et al. 1997, Baloh et al. 1997). Despite the cross activation in vitro, GDNF preferentially acts through RET:GFRA1 (Schuchardt et al. 1994, Moore et al. 1996, Pichel et al. 1996, Sanchez et al. 1996, Calcano et al. 1998, Endomoto et al. 1998, whereas NRTN preferentially acts through RET: GFRA2 (Heuckeroth et al. 1999, Rossi et al. 1999, Luo et al. 2004, 2009, Lindfors et al. 2006) in vivo.
Reaction: RET:GFRA1,GFRA2 [plasma membrane] + GDNF,NRTN [extracellular region] -> RET:GFRA1,GFRA2:GDNF,NRTN [plasma membrane]
Where:
  GDNF,NRTN = any of GDNF, NRTN
  RET:GFRA1,GFRA2:GDNF,NRTN = complex of RET:GFRA1,GFRA2, GDNF,NRTN
PMID: 9697851, 8657307, 9728913, 16481427, 9192684, 8674117, 20064391, 8657306, 8493557, 10069332, 17553423, 9182803, 8657308, 9407096, 10069331, 8945474
Leads to: step 7

(5) RET binds GFRA1,GFRA3
RET is a receptor tyrosine kinase with a cadherin-related motif and a cysteine-rich domain in the extracellular domain (Takahashi et al. 1988). It is the receptor for members of the glial cell-derived neurotrophic factor (GDNF) family of ligands (Lin et al. 1993, Kotzbauer et al. 1996, Baloh et al. 1998, Milbrandt et al. 1998). RET can only bind these ligands in the presence of a co-receptor from the family of glycosylphosphatidylinositol (GPI)-anchored co-receptors collectively termed GDNF family receptor-alpha (GFRA) (Treanor et al. 1996, Jing et al. 1996, Plaza-Menacho et al. 2006). Early models proposed that GDNF formed a complex with GFRA1 and subsequently recruited RET (Massagué et al. 1996). Current models suggest that GFRA and RET pre-associate before ligand binding, based on binding and site-directed mutagenesis studies (Eketjäll et al. 1999, Cik et al. 2000). An alternative model suggests that GPI-anchored GFRA recruits RET to lipid rafts after GDNF stimulation (Tansey et al. 2000). The stoichiometry as well as the kinetics of ligand-receptor complex formation are not well understood. It is believed that all GDNF family members interact with their cognate co-receptor and activate RET in a similar manner to GDNF (Airaksinen & Saarma 2002).
Reaction: RET + GFRA1,GFRA3 -> RET:GFRA1,GFRA3
Compartment: plasma membrane
Where:
  GFRA1,GFRA3 = any of GFRA1, GFRA3
  RET:GFRA1,GFRA3 = complex of RET, GFRA1,GFRA3
PMID: 10774729, 11988777, 8657309, 10829012, 9883723, 3078962, 10545102, 9192684, 8657299, 8674117, 16979782, 8493557, 9491986, 8945474
Leads to: step 6

(6) ARTN binds RET:GFRA1,GFRA3
Artemin (ARTN) is a ligand for GDNF family receptor-alpha (GFRA) 1 and 3, preferentially binding GFRA3 (Baloh et al. 1998).
Reaction: ARTN [extracellular region] + RET:GFRA1,GFRA3 [plasma membrane] -> RET:GFRA1,GFRA3:ARTN [plasma membrane]
Where:
  RET:GFRA1,GFRA3:ARTN = complex of ARTN, RET:GFRA1,GFRA3
PMID: 9883723
Leads to: step 7

(7) RET dimerizes
It is widely accepted that RET undergoes dimerization and transphosphorylation following Glial cell line-derived neurotrophic factor (GDNF) binding to the GDNF-family receptor:RET complex. Transphosphorylation of specific tyrosine residues is a prerequisite for activation of RET tyrosine kinase activity and downstream signaling (Santoro et al. 1995, Airaksinen et al. 1999, Takeda et al. 2001, Leppänen et al. 2004). However, self-association of RET in the absence of GDNF has been reported and may contribute to the mechanism of RET activation (Kjaer et al. 2006). The stoichiometry and kinetics of ligand-receptor complex formation are not well understood. It is assumed that all GDNF family of ligands (GFL) members interact with their cognate co-receptor and activate RET in a similar manner to GDNF (Airaksinen & Saarma 2002).
Reaction: 2 RET:GFRA:GDNF complexes -> 2x RET:GFRA:GDNF complexes
Compartment: plasma membrane
Where:
  RET:GFRA:GDNF complexes = any of RET:GFRA1,GFRA3:ARTN, RET:GFRA1,GFRA2:GDNF,NRTN, RET:GFRA4:PSPN
  2x RET:GFRA:GDNF complexes = complex of 2 RET:GFRA:GDNF complexes
PMID: 16732321, 10356294, 11988777, 7824936, 15044950, 11491658
Leads to: step 8, step 24

(8) RET tyrosine phosphorylation
RET undergoes trans-autophosphorylation on specific tyrosine (Y) residues. The short and medium-length isoforms of RET contain 16 tyrosine residues; 10 in the kinase domain, 2 in the juxtamembrane domain, 1 in the kinase insert and 3 in the carboxy-terminal tail. The long RET isoform has 2 additional tyrosines in the carboxy-terminal tail. Phosphorylation of Y905 stabilizes the active conformation of the kinase and facilitates the autophosphorylation of Y residues mainly located in the C-terminal tail (Iwashita et al. 1996, Kawamoto et 2004). Y905, 1015, 1062 and 1096 are binding sites for GRB7/GRB10, phospholipase Cgamma (PLCG1), SHC1 and GRB2, respectively (Ichihara et al. 2004, Murakumo et al. 2006). Y1096 is present only in the long isoform. Phosphorylated Y981 is reported to bind SRC (Encinas et al. 2004).
RET can activate various signaling pathways including RAS-RAF-ERK (van Weering et al. 1995, Ohiwa et al. 1997, van Weering & Bos 1997, Trupp et al. 1999, Hayashi et al. 2000), phosphatidylinositol 3-kinase (PI3K)/AKT (Murakami et al. 1999a, Murakami et al. 1999b, Trupp et al. 1999, Soler et al. 1999, Segouffin-Cariou & Billaud 2000, Hayashi et al. 2000), p38 mitogen-activated protein kinase (MAPK) (Worby et al. 1996, Feng et al. 1999) and c-Jun N-terminal kinase (JNK) pathways (Xing et al. 1998, Chiariello et al. 1998). All these pathways are activated mainly through Y1062 (Hayashi et al. 2000). Point mutations at Y1062 result in a severe loss-of-function phenotype (Ibáñez 2013). SHC1 further associates with GRB2 and GAB1/GAB2, all of which become tyrosine phosphorylated. Tyrosine-phosphorylated GAB1/2 associates with the p85 subunit of PI3K, resulting in PI3K and AKT activation (Murakami et al. 1999b, Hayashi et al. 2000, Besset et al. 2000). GRB2-GAB1/2 can also assemble directly onto phosphorylated Y1096, an alternative route to PI3K activation (Besset et al. 2000). SHC1 can also form a complex with GRB2:SOS leading to activation of the RAS-RAF-ERK pathway (Hayashi et al. 2000). However, mutation of Y1062 did not completely abolish activation of the RAS-RAF-ERK and PI3K-AKT pathways suggesting alternative signaling pathways (Ichihara et al. 2004). The adaptor protein FRS2 can bind phosphorylated Y1062 (Kurokawa et al. 2001, Melillo et al. 2001), competing with SHC1 (Lundgren et al. 2006). Differential signaling may be mediated by different compartments in the plasma membrane, as RET has been shown to interact with FRS2 in lipid rafts, but with SHC1 outside lipid rafts (Paratcha et al. 2001).
Many other proteins have been shown to bind and/or become activated via Y1062. Docking protein 1 (DOK1), 2, 4, 5, and 6 adaptor proteins all interact with phosphorylated Y1062 (Grimm et al. 2001; Crowder et al. 2004; Kurotsuchi et al. 2010). Other suggested RET interactors include Mitogen-activated protein kinase 7 (MAPK7, BMK1) (Hayashi et al. 2001), SH3 and multiple ankyrin repeat domains protein 3 (SHANK3) (Schuetz et al. 2004), Insulin receptor substrate-2 (IRS2) (Hennige et al. 2000), SHC-transforming protein 3 (SHC3) (Pelicci et al. 2002), Protein kinase C alpha (PKCA) (Andreozzi et al. 2003) and PDZ and LIM domain protein 7 (Enigma, PDLIM7) (Durick et al. 1996). PDLIM7 and SHANK3 bind Y1062 regardless of its phosphorylation state.
Rap1GAP can bind phosphorylated Y981 to suppress GDNF-induced activation of ERK and neurite outgrowth (Jiao et al. 2011).
Tyrosine-protein phosphatase non-receptor type 11 (PTPN11, SHP2) binds to phosphorylated Y687 and components of the Y1062 associated signaling complex, contributing to activation of PI3K/AKT and promoting survival and neurite outgrowth in primary neurons (Besset et al. 2000, Perrinjaquet et al. 2010).
It is unclear how RET activates the p38MAPK, JNK, and ERK5 signaling pathways (Ichihara et al. 2004). To simplify the representation of RET signaling, all RET tyrosines known to be involved in signalling are phosphorylated in this event.
Reaction: 2x RET:GFRA:GDNF complexes [plasma membrane] + 30 ATP [cytosol] -> 30 ADP [cytosol] + 2x p-5Y-RET:GDNF:GFRA complexes [plasma membrane]
Catalysed by: 2x RET:GFRA:GDNF complexes [plasma membrane], transmembrane receptor protein tyrosine kinase activity (active unit: RET) (EC 2.7.10.1)
Where:
  2x p-5Y-RET:GDNF:GFRA complexes = complex of 2 p-5Y-RET:GFRA:GDNF complexes
  p-5Y-RET:GFRA:GDNF complexes = any of p-5Y-RET:GFRA1,GFRA3:ARTN, p-5Y-RET:GFRA1,GFRA2:GDNF,NRTN, p-5Y-RET:GFRA4:PSPN
  p-5Y-RET:GFRA1,GFRA3:ARTN = complex of ARTN, p-5Y-RET:GFRA1,GFRA3
  p-5Y-RET:GFRA1,GFRA3 = complex of GFRA1,GFRA3, p-5Y-RET
  p-5Y-RET: with O4'-phospho-L-tyrosine at 905, O4'-phospho-L-tyrosine at 981, O4'-phospho-L-tyrosine at 1062, O4'-phospho-L-tyrosine at 1096, O4'-phospho-L-tyrosine at 1015
  p-5Y-RET:GFRA1,GFRA2:GDNF,NRTN = complex of GDNF,NRTN, p-5Y-RET:GFRA1,GFRA2
  p-5Y-RET:GFRA1,GFRA2 = complex of GFRA1, GFRA2, p-5Y-RET
  p-5Y-RET:GFRA4:PSPN = complex of PSPN, p-5Y-RET:GFRA4
  p-5Y-RET:GFRA4 = complex of GFRA4, p-5Y-RET
PMID: 9627110, 10652352, 11182089, 20877310, 10448070, 11360177, 8995255, 10531419, 17036197, 12242309, 12771945, 10208419, 15286081, 14711813, 20210798, 10430490, 10995764, 11470823, 8662982, 10409632, 8637703, 23378586, 16847065, 15013219, 8570170, 15569713, 9478934, 11390647, 8798576, 11237712, 11002419, 11000521, 14766744, 20682772, 9299438
Leads to: step 18, step 11, step 22, step 9, step 21, step 19, step 20, step 17, step 23

(9) 2x p-5Y-RET:GDNF:GFRA complexes bind SHC1
GDNF stimulation of neuronal cells induces the assembly of a large protein complex containing RET, GRB2 and tyrosine-phosphorylated SHC1, p85 subunit of (PI3K), GAB2 (GAB1 in Hayashi et al. 2000) and Tyrosine-protein phosphatase non-receptor type 11 (PTPN11, SHP-2) (Besset et al. 2000). RET binds SHC1 via phosphorylated tyrosine-1062 (Asai et al. 1996, Arighi et al. 1997).
Reaction: 2x p-5Y-RET:GDNF:GFRA complexes [plasma membrane] + SHC1(1-583) [cytosol] -> 2x p-5Y-RET:GDNF:GFRA complexes:SHC1 [plasma membrane]
Where:
  2x p-5Y-RET:GDNF:GFRA complexes:SHC1 = complex of 2x p-5Y-RET:GDNF:GFRA complexes, SHC1(1-583)
PMID: 10995764, 9047384, 11002419, 9299438, 8663426
Leads to: step 10

(10) SHC1 in the RET complex is phosphorylated
GDNF stimulation of neuronal cells induces the assembly of a large protein complex containing RET, GRB2 and tyrosine-phosphorylated SHC1, p85 subunit of (PI3K), GAB2 (GAB1 in Hayashi et al. 2000), and Tyrosine-protein phosphatase non-receptor type 11 (PTPN11, SHP-2) (Besset et al. 2000). Based on the mechanism of SHC1 activation in other receptor systems (Gu et al. 2000) it is likely that SHC1 tyrosine (Y) phosphorylation occurs as a consequence of RET binding and is required for subsequent events. GRB2 binding to SHC1 requires phosphorylation of Y349, Y350 and/or Y427 (Gu et al. 2000). Mutation of RET Y1062, which binds SHC1 to initiate recruitment of GRB2-GAB-p85, did not completely abolish the activation of RAS-RAF-ERK and PI3K-AKT (Besset et al. 2000), suggesting there are alternative pathways that do not utilize SHC1. RET has been shown to bind GRB2 directly, via Y1096 (Alberti et al. 1998, Besset et al. 2000).
It has not been established whether SHC1 associates with RET in phosphorylated form or is phosphorylated after binding, and the identity of the kinase is unknown, hence this is represented as an uncertain event.
Reaction: 2x p-5Y-RET:GDNF:GFRA complexes:SHC1 -> 2x p-5Y-RET:GDNF:GFRA complexes:p-Y349,Y350,Y427-SHC1
Compartment: plasma membrane
Where:
  2x p-5Y-RET:GDNF:GFRA complexes:p-Y349,Y350,Y427-SHC1 = complex of p-Y349,Y350,Y427-SHC1, 2x p-5Y-RET:GDNF:GFRA complexes
  p-Y349,Y350,Y427-SHC1: with O4'-phospho-L-tyrosine at 427, O4'-phospho-L-tyrosine at 349, O4'-phospho-L-tyrosine at 350
PMID: 10995764, 11002419, 10982827, 9764818
Leads to: step 11, step 16

(11) p-5Y-RET complexes bind GRB2
GDNF stimulation of neuronal cells induces the assembly of a large protein complex containing RET, GRB2 and tyrosine-phosphorylated SHC1, p85 subunit of (PI3K), GAB2 (GAB1 in Hayashi et al. 2000), and Tyrosine-protein phosphatase non-receptor type 11 (PTPN11, SHP-2) (Besset et al. 2000). GAB1 was found in complexes with GRB2 only after GDNF treatment (Hayashi et al. 2000). This contrasts with reports in other systems where GAB2-GRB2 were reported to constitutively associate (Gu et al. 1998). The likely order of recruitment to RET is SHC1, GRB2, GAB1/2, similar to the signaling mechanism of the Interleukin-3 receptor (Gu et al. 2000) and many others (Adams et al. 2012).
Reaction: GRB2-1 [cytosol] + p-5Y-RET:GDNF:GFRA complexes with and without p-SHC1 [plasma membrane] -> 2x p-5Y-RET:GDNF:GFRA complexes with, without p-SHC1:GRB2-1 [plasma membrane]
Where:
  p-5Y-RET:GDNF:GFRA complexes with and without p-SHC1 = any of 2x p-5Y-RET:GDNF:GFRA complexes:p-Y349,Y350,Y427-SHC1, 2x p-5Y-RET:GDNF:GFRA complexes
  2x p-5Y-RET:GDNF:GFRA complexes with, without p-SHC1:GRB2-1 = any of 2x p-5Y-RET:GDNF:GFRA complexes:p-Y349,Y350,Y427-SHC1:GRB2-1, 2x p-5Y-RET:GDNF:GFRA complexes:GRB2-1
  2x p-5Y-RET:GDNF:GFRA complexes:p-Y349,Y350,Y427-SHC1:GRB2-1 = complex of GRB2-1, 2x p-5Y-RET:GDNF:GFRA complexes:p-Y349,Y350,Y427-SHC1
  2x p-5Y-RET:GDNF:GFRA complexes:GRB2-1 = complex of GRB2-1, 2x p-5Y-RET:GDNF:GFRA complexes
PMID: 10995764, 22871571, 11002419, 10982827, 9885561
Leads to: step 12

(12) p-5Y-RET-GRB2-containing complexes bind GAB1,GAB2
Grb-associated binder (GAB) proteins are a family of docking proteins that transduce cellular signals between receptors and intracellular downstream effectors (Ding et al. 2015). When phosphorylated by protein-tyrosine kinases, GABs can recruit several Src homology-2 (SH2) domain-containing proteins, including Tyrosine-protein phosphatase non-receptor type 11 (PTPN11, SHP2), the p85 subunit of phosphoinositide-3 kinase (p85-PI3K), phospholipase C-gamma 1 (PLCG1), CRK and GAB-associated Cdc42/Rac GTPase-activating protein (ARHGAP32, GC-GAP). These interactions lead to various downstream signals involved in cell growth, differentiation, migration and apoptosis.
GDNF stimulation of neuronal cells induces the assembly of a large protein complex containing RET, GRB2 and tyrosine-phosphorylated SHC1, p85-PI3K, GAB2 (GAB1 in Hayashi et al. 2000) and PTPN11 (Besset et al. 2000). GAB1 was found in complexes with GRB2 only after GDNF treatment (Hayashi et al. 2000). This contrasts with reports that GAB2 constitutively associates with GRB2 (Gu et al. 1998).
The likely order of recruitment to RET is SHC1, GRB2, GAB1/2, p85-PI3K, similar to the signaling mechanism of the Interleukin-3 receptor (Gu et al. 2000) and many others (Adams et al. 2012, Ding et al. 2015). As the order of RET complex formation is not firmly established, GAB binding is shown as an uncertain event.
Reaction: 2x p-5Y-RET:GDNF:GFRA complexes with, without p-SHC1:GRB2-1 [plasma membrane] + GAB1,GAB2 [cytosol] -> 2x p-5Y-RET:GDNF:GFRA complexes with, without p-SHC1:GRB2-1:GAB1,GAB2 [plasma membrane]
Where:
  GAB1,GAB2 = any of GAB1, GAB2
  2x p-5Y-RET:GDNF:GFRA complexes with, without p-SHC1:GRB2-1:GAB1,GAB2 = complex of 2x p-5Y-RET:GDNF:GFRA complexes with, without p-SHC1:GRB2-1, GAB1,GAB2
PMID: 10995764, 22871571, 11002419, 26095858, 9885561
Leads to: step 13

(13) GAB in p-5Y-RET:GDNF:GFRA complexes is phosphorylated
Grb2-associated-binder (GAB) family signaling is mediated by tyrosine phosphorylation. GAB1-3 all have an N-terminal pleckstrin homology (PH) domain, proline-rich motifs, and multiple potential tyrosyl and seryl/threonyl phosphorylation sites (Gu & Neel 2003, Liu & Rohrschneider 2002). GAB2 has several docking sites for SH2 domain-containing molecules, including tyrosine-protein phosphatase non-receptor type 11 (PTPN11, SHP-2) and the p85 subunit of phosphatidylinositol 3-kinase (p85-PI3K) (Ding et al. 2015). Similarly, GAB1 associates with PTPN11 and p85-PI3K; these interactions are considered essential for GAB1 activation of extracellular signal-regulated kinase (ERK)1/2 and PI3K-AKT, respectively (Wang et al. 2015).
GAB2 has three tyrosine (Y) residues, Y452, Y476 and Y584, that are binding sites for p85-PI3K (Crouin et al. 2001, Maus et al. 2009) and two more (Y614 and Y643) that interact with the SH2 domains of PTPN11 (Gu et al. 1998, Crouin et al. 2001, Arnaud et al. 2004). GAB1 also becomes tyrosine phosphorylated when transducing signals from receptor tyrosine kinases to p85 (Holgado-Madruga et al. 1997, Mattoon et al. 2004). There are three potential binding sites for p85 on GAB1 (Y447, Y472, and Y589) (Holgado-Madruga et al. 1997). GAB1 Y627 and Y659 appear to link it to PTPN11; GAB1 mutants that are unable to bind PTPN11 do not activate ERK (Schaeper et al. 2000, Cunnick et al. 2000, Sármay et al. 2006).
PI3K activation produces membrane-associated PI(3,4,5)P3, which facilitates membrane association of the PH domain of GAB, enhancing its recruitment (Zhang et al. 2009) in a positive feed-back loop. The kinases responsible for GAB phosphorylation are cell-type and receptor specific (Maus et al. 2009).
GDNF stimulation of neuronal cells induces the assembly of a complex containing RET, GRB2 and tyrosine-phosphorylated SHC, p85 subunit of (PI3K), GAB2 (GAB1 in Hayashi et al. 2000) and PTPN11 (SHP2) (Besset et al. 2000). GAB1 was found in complexes with GRB2 only after GDNF treatment (Hayashi et al. 2000). The likely order of recruitment to RET is SHC, GRB2, GAB1/2, p85 and/or PTPN11, similar to the signaling mechanism of the Interleukin-3 receptor (Gu et al. 2000) and others (Adams et al. 2012, Ding et al. 2015). It is likely, though not demonstrated, that GAB1/2 become tyrosine phosphorylated after binding GRB2 in the RET receptor complex. The kinase responsible is unclear. As the order of GAB binding and phosphorylation, and the identity of the kinase responsible for GAB phosphorylation have not been demonstrated, GAB phosphorylation in the RET complex is shown as an uncertain event.
Reaction: 2x p-5Y-RET:GDNF:GFRA complexes with, without p-SHC1:GRB2-1:GAB1,GAB2 [plasma membrane] + 5 ATP [cytosol] -> 2x p-5Y-RET:GDNF:GFRA complexes with, without p-SHC1:GRB2-1:p-5Y-GAB1,p-5Y-GAB2 [plasma membrane] + 5 ADP [cytosol]
Where:
  2x p-5Y-RET:GDNF:GFRA complexes with, without p-SHC1:GRB2-1:p-5Y-GAB1,p-5Y-GAB2 = complex of 2x p-5Y-RET:GDNF:GFRA complexes with, without p-SHC1:GRB2-1, p-5Y-GAB1,p-5Y-GAB2
  p-5Y-GAB1,p-5Y-GAB2 = any of p-5Y-GAB1, p-5Y-GAB2
  p-5Y-GAB1: with O4'-phospho-L-tyrosine at 627, O4'-phospho-L-tyrosine at 659, O4'-phospho-L-tyrosine at 447, O4'-phospho-L-tyrosine at 472, O4'-phospho-L-tyrosine at 589
  p-5Y-GAB2: with O4'-phospho-L-tyrosine at 452, O4'-phospho-L-tyrosine at 476, O4'-phospho-L-tyrosine at 584, O4'-phospho-L-tyrosine at 614, O4'-phospho-L-tyrosine at 643
PMID: 15550174, 16386802, 10995764, 11943184, 19909369, 22871571, 10788507, 15170389, 26095858, 9356464, 25528308, 11334882, 18950707, 12628344, 11002419, 10871282, 10982827, 9885561
Leads to: step 15, step 14

(14) p-5Y-GAB in the RET-GRB2-GAB complexes binds p85-PI3K
Following recruitment and phosphorylation of GAB1 or GAB2 to the RET complex, it binds the p85 subunit of p85-containing PI3 kinase (p85-PI3K), resulting in its activation (Murakami et al. 1999, Hayashi et al. 2000, Besset et al. 2000). p85-PI3K consists of a p85 adaptor subunit, which contains one Src homology 3 (SH3) and two Src homology 2 (SH2) domains, and a p110 subunit that has catalytic activity (Kapeller & Cantley 1994). These subunits are tightly associated (Carpenter et al. 1990). Though p85-PI3K can be phosphorylated, it is binding of the p85 SH2 domains that activates the enzyme (Rordorf-Nikolic et al. 1995).
GAB2 has three tyrosine residues, Y452, Y476 and Y584, which are involved in p85-PI3K binding (Crouin et al. 2001, Maus et al. 2009). GAB1 also becomes tyrosine phosphorylated and directly associates with p85 when transducing signals from receptor tyrosine kinases to p85 (Holgado-Madruga et al. 1997, Mattoon et al. 2004). There are three potential binding sites for p85 on GAB1 (Y447, Y472, and Y589) (Holgado-Madruga et al. 1997). Phosphorylation at these sites in GAB1 is represented in this reaction as a likely prerequisite for p85 binding, but this is not experimentally confirmed, hence this reaction is displayed as an uncertain event.
Reaction: 2x p-5Y-RET:GDNF:GFRA complexes with, without p-SHC1:GRB2-1:p-5Y-GAB1,p-5Y-GAB2 [plasma membrane] + p85-containing Class 1A PI3Ks [cytosol] -> 2x p-5Y-RET:GDNF:GFRA complexes with, without p-SHC1:GRB2-1:p-5Y-GAB1,p-5Y-GAB2:p85-containing Class 1A PI3Ks [plasma membrane]
Where:
  p85-containing Class 1A PI3Ks = any of PI3K alpha, PI3K beta, PI3K delta
  PI3K alpha = complex of PIK3CA, PI3K-regulatory subunits
  PI3K-regulatory subunits = any of PIK3R1, PIK3R2, PIK3R3
  PI3K beta = complex of PI3K-regulatory subunits, PIK3CB
  PI3K delta = complex of PI3K-regulatory subunits, PIK3CD
  2x p-5Y-RET:GDNF:GFRA complexes with, without p-SHC1:GRB2-1:p-5Y-GAB1,p-5Y-GAB2:p85-containing Class 1A PI3Ks = complex of 2x p-5Y-RET:GDNF:GFRA complexes with, without p-SHC1:GRB2-1:p-5Y-GAB1,p-5Y-GAB2, p85-containing Class 1A PI3Ks
PMID: 15550174, 10995764, 7876105, 11334882, 18950707, 8086005, 10448070, 2174051, 11002419, 9356464

(15) p-5Y-GAB in RET-GRB2-GAB complexes binds PTPN11
GDNF stimulation of neuronal cells induces the assembly of a large protein complex containing RET, GRB2 and tyrosine-phosphorylated SHC1, p85 subunit of PI3K, GAB2 (GAB1 in Hayashi et al. 2000), and Tyrosine-protein phosphatase non-receptor type 11 (PTPN11, SHP-2) (Besset et al. 2000).
PTPN11 is recruited to RET via a combination of direct interactions and indirect interactions with other components of the receptor complex such as FRS2A and GAB1/2 (Perrinjaquet et al. 2010, Willecke et al. 2011). Binding of PTPN11 SH2-domains induces a conversion of the closed inactive into an open active structure (Willecke et al. 2011).
GAB2 interacts with the SH2 domains of PTPN11 (Gu et al. 1998, Crouin et al. 2001, Arnaud et al. 2004), which binds GAB2 Tyrosine (Y) 614 and Y643 through its N- and C-terminal SH2 domains respectively. Mutation of Y614 is sufficient to prevent GAB2 from recruiting PTPN11. In the Interleukin-2 receptor system, this prevents ERK (extracellular-signal-regulated kinase) activation (Arnaud et al. 2004). Similarly, phosphorylated GAB1 binds PTPN11, PI3K, PLCgamma1 and SHC1 in activated B cells (Ingham et al. 1998). GAB1 Y627 and Y659 appear to link it to PTPN11; GAB1 mutants that are unable to bind PTPN11 do not activate ERK (Schaeper et al. 2000, Cunnick et al. 2000, Sármay et al. 2006).
Reaction: 2x p-5Y-RET:GDNF:GFRA complexes with, without p-SHC1:GRB2-1:p-5Y-GAB1,p-5Y-GAB2 [plasma membrane] + PTPN11 [cytosol] -> 2x p-5Y-RET:GDNF:GFRA complexes with, without p-SHC1:GRB2-1:p-5Y-GAB1,p-5Y-GAB2:PTPN11 [plasma membrane]
Where:
  2x p-5Y-RET:GDNF:GFRA complexes with, without p-SHC1:GRB2-1:p-5Y-GAB1,p-5Y-GAB2:PTPN11 = complex of 2x p-5Y-RET:GDNF:GFRA complexes with, without p-SHC1:GRB2-1:p-5Y-GAB1,p-5Y-GAB2, PTPN11
PMID: 16386802, 10995764, 11334882, 9804835, 11002419, 20682772, 10871282, 10788507, 22015719, 15170389, 9885561

(16) 2x p-5Y-RET:GDNF:GFRA complexes:p-Y349,Y350,Y427-SHC1 binds GRB2-1:SOS1
RET has been shown to bind GRB2 indirectly via SHC (Ohiwa et al. 1997). GRB2 is found in a complex with SOS1 in unstimulated cells (Hayashi et al. 2000).
GDNF stimulation of neuronal cells induces the assembly of a large protein complex containing RET, GRB2 and tyrosine-phosphorylated SHC, p85 subunit of (PI3K), GAB2 (GAB1 in Hayashi et al. 2000) and Tyrosine-protein phosphatase non-receptor type 11 (PTPN11, SHP-2) (Besset et al. 2000). This suggests that at least two distinct RET-SHC protein complexes can assemble via phosphorylated Tyrosine (Y) 1062, one involving GRB2:SOS1 leads to activation of the Ras/Erk pathway, another involving GRB1/2, GAB2 and PI3K leads to the PI3K/Akt pathway. This latter complex can also assemble directly onto phosphorylated Y1096 (Besset et al. 2000).
RET can activate the RAS-RAF-ERK signaling pathway (van Weering et al. 1995, Ohiwa et al. 1997, van Weering & Bos 1997, Trupp et al. 1999, Hayashi et al. 2000). RAS signaling is markedly impaired by mutations of RET Y1062 (Hayashi et al. 2000). RET RAS signaling and the effect of the Y1062 mutation are believed to be mediated by RET complexes involving GRB2:SOS, well known as mediators of signaling to RAS in other receptor systems (Ravichandran 2001).
Reaction: GRB2-1:SOS1 [cytosol] + 2x p-5Y-RET:GDNF:GFRA complexes:p-Y349,Y350,Y427-SHC1 [plasma membrane] -> 2x p-5Y-RET:GDNF:GFRA complexes:p-Y349,Y350,Y427-SHC1:GRB2-1:SOS1 [plasma membrane]
Where:
  GRB2-1:SOS1 = complex of GRB2-1, SOS1
  2x p-5Y-RET:GDNF:GFRA complexes:p-Y349,Y350,Y427-SHC1:GRB2-1:SOS1 = complex of GRB2-1:SOS1, 2x p-5Y-RET:GDNF:GFRA complexes:p-Y349,Y350,Y427-SHC1
PMID: 10995764, 10409632, 11607835, 11002419, 8995255, 8570170, 9299438
Leads on, in another pathway, to: RAS GEFs promote RAS nucleotide exchange (in RAF/MAP kinase cascade)

(17) 2x p-5Y-RET:GDNF:GFRA complexes binds DOK1,DOK2,DOK4,DOK5,DOK6
Docking protein 1 (DOK 1), 2, 4, 5, and 6 adaptor proteins all interact with RET at phosphorylated tyrosine-1062 (Y1062) (Grimm et al. 2001, Crowder et al. 2004, Kurotsuchi et al. 2010).
DOKs are adaptor proteins that can inhibit mitogen-activated protein kinase (MAPK) signaling, cell proliferation, and cellular transformation. DOK1 and 2 may exert their inhibitory effects by recruiting Ras GTPase-activating protein 1 (RASA1, RasGAP), which is a negative regulator of Ras signaling, but DOK2 can attenuate EGF receptor-induced MAP kinase activation without RASA1. DOK3 negatively regulates signaling by recruiting INPP5D and CSK (Grimm et al. 2001).
RET promotes neurite outgrowth of the rat pheochromocytoma cell line PC12 via Y1062. RET-DOK4/5 fusion proteins induced ligand-dependent axonal outgrowth of PC12 cells, while RET-DOK2 fusions did not. DOK4/5 do not associate with RASA1 or NCK, and enhance RET-dependent activation of MAPK (Grimm et al. 2001).
Reaction: DOK1,DOK2,DOK4,DOK5,DOK6 [cytosol] + 2x p-5Y-RET:GDNF:GFRA complexes [plasma membrane] -> 2x p-5Y-RET:GDNF:GFRA complexes:DOK1,DOK2,DOK4,DOK5,DOK6 [plasma membrane]
Where:
  DOK1,DOK2,DOK4,DOK5,DOK6 = any of DOK1, DOK2, DOK4, DOK5, DOK6
  2x p-5Y-RET:GDNF:GFRA complexes:DOK1,DOK2,DOK4,DOK5,DOK6 = complex of DOK1,DOK2,DOK4,DOK5,DOK6, 2x p-5Y-RET:GDNF:GFRA complexes
PMID: 11470823, 15286081, 20210798

(18) 2x p-5Y-RET:GDNF:GFRA complexes bind GRB7,10
Tyrosine-phosphorylated RET can bind GRB7 or GRB10 via tyrosine-905 (Pandey et al. 1995, 1996).
Reaction: 2x p-5Y-RET:GDNF:GFRA complexes [plasma membrane] + GRB7,GRB10 [cytosol] -> 2x p-5Y-RET:GDNF:GFRA complexes:GRB7,GRB10 [plasma membrane]
Where:
  GRB7,GRB10 = any of GRB10, GRB7
  2x p-5Y-RET:GDNF:GFRA complexes:GRB7,GRB10 = complex of 2x p-5Y-RET:GDNF:GFRA complexes, GRB7,GRB10
PMID: 8631863, 7665556

(19) 2x p-5Y-RET:GDNF:GFRA complexes bind RET interactors
Other RET interactors that may have a role in RET signaling include Mitogen-activated protein kinase 7 (MAPK7, BMK1) (Hayashi et al. 2001), SH3 and multiple ankyrin repeat domains protein 3 (SHANK3) (Schuetz et al. 2004), Insulin receptor substrate-2 (IRS2) (Hennige et al. 2000), SHC-transforming protein 3 (SHC3) (Pelicci et al. 2002), Protein kinase C alpha (PKCA) (Andreozzi et al. 2003) and PDZ and LIM domain protein 7 (Enigma, PDLIM7) (Durick et al. 1996). PDLIM7 and SHANK3 bind Tyrosine-1062 regardless of its phosphorylation state.
Reaction: 2x p-5Y-RET:GDNF:GFRA complexes [plasma membrane] + RET interactors [cytosol] -> 2x p-5Y-RET:GDNF:GFRA complexes:RET interactors [plasma membrane]
Where:
  RET interactors = any of PDLIM7, MAPK7, SHANK3, IRS2, SHC3, PRKCA
  2x p-5Y-RET:GDNF:GFRA complexes:RET interactors = complex of 2x p-5Y-RET:GDNF:GFRA complexes, RET interactors
PMID: 12242309, 12771945, 8662982, 11237712, 11000521, 14766744, 15569713

(20) 2x p-5Y-RET:GDNF:GFRA complexes bind GRB2-1:SOS1
RET has been shown to bind GRB2 directly, via Tyrosine-1096 (Y1096) (Alberti et al. 1998, Besset et al. 2000). GRB2 is found in a complex with SOS1 in unstimulated cells (Hayashi et al. 2000).
GDNF stimulation of neuronal cells induces the assembly of a large protein complex containing RET, GRB2 and tyrosine-phosphorylated SHC1, p85 subunit of (PI3K), GAB2 (GAB1 in Hayashi et al. 2000) and Tyrosine-protein phosphatase non-receptor type 11 (PTPN11, SHP-2) (Besset et al. 2000). This suggests that at least two distinct RET-SHC1 protein complexes can assemble via phosphorylated Y1062, one involving GRB2 and SOS1 leads to activation of the RAS-RAF-ERK pathway, another involving GRB2, GAB2 and p85 leads to the PI3K-AKT pathway. This latter complex can also assemble directly onto phosphorylated Y1096 (Besset et al. 2000).
RET can activate the RAS-RAF-ERK signaling pathway (van Weering et al. 1995, Ohiwa et al. 1997, van Weering & Bos 1997, Trupp et al. 1999, Hayashi et al. 2000). RAS signaling is markedly impaired by mutations of RET Y1062 (Hayashi et al. 2000). RET RAS signaling and the effect of the Y1062 mutation are believed to be mediated by RET complexes involving GRB2:SOS1, well known as mediators of signaling to RAS in other receptor systems (Ravichandran 2001).
Reaction: GRB2-1:SOS1 [cytosol] + 2x p-5Y-RET:GDNF:GFRA complexes [plasma membrane] -> 2x p-5Y-RET:GDNF:GFRA complexes:GRB2-1:SOS1 [plasma membrane]
Where:
  2x p-5Y-RET:GDNF:GFRA complexes:GRB2-1:SOS1 = complex of GRB2-1:SOS1, 2x p-5Y-RET:GDNF:GFRA complexes
PMID: 10995764, 10409632, 11607835, 11002419, 8995255, 8570170, 9764818, 9299438
Leads on, in another pathway, to: RAS GEFs promote RAS nucleotide exchange (in RAF/MAP kinase cascade)

(21) 2x p-5Y-RET:GDNF:GFRA complexes bind FRS2
RET can bind FRS2, via phosphotyrosine-1062 (p-Y1062) (Kurokawa et al. 2001, Meillo et al. 2001). FRS2 competes with SHC1 for p-Y1062 binding (Lundgren et al. 2006). RET has been reported to associate with FRS2, instead of SHC1, when associated with lipid rafts (Paratcha et al. 2001).
Reaction: FRS2 + 2x p-5Y-RET:GDNF:GFRA complexes -> 2x p-5Y-RET:GDNF:GFRA complexes:FRS2
Compartment: plasma membrane
Where:
  2x p-5Y-RET:GDNF:GFRA complexes:FRS2 = complex of FRS2, 2x p-5Y-RET:GDNF:GFRA complexes
PMID: 11390647, 11182089, 11360177, 16847065

(22) 2x p-5Y-RET:GDNF:GFRA complexes bind PLCgamma1
Phosphorylated RET binds Phospholipase C gamma 1 (PLCG1) via tyrosine 905 (Borello et al. 1996) and/or tyrosine-1015 (Lundgren et al. 2012).
Reaction: PLCG1 [cytosol] + 2x p-5Y-RET:GDNF:GFRA complexes [plasma membrane] -> 2x p-5Y-RET:GDNF:GFRA complexes:PLCG1 [plasma membrane]
Where:
  2x p-5Y-RET:GDNF:GFRA complexes:PLCG1 = complex of PLCG1, 2x p-5Y-RET:GDNF:GFRA complexes
PMID: 8628282, 22355350

(23) 2x p-5Y-RET:GDNF:GFRA complexes bind SRC1, RAP1GAP
RET phospho-Tyr981 binds the cytoplasmic tyrosine kinase SRC (Encinas et al. 2004). Recently, a yeast-two-hybrid screen led to the identification of the GTPase-activating protein (GAP) for Rap1, RAP1GAP, as a novel RET-binding protein (Jiao et al. 2011). Like SRC, Rap1GAP was also found to require phosphorylation of Tyrosine-981 for RET binding and suppressed GDNF-induced activation of ERK and neurite outgrowth.
Reaction: SRC-1, RAP1GAP [cytosol] + 2x p-5Y-RET:GDNF:GFRA complexes [plasma membrane] -> 2x p-5Y-RET:GDNF:GFRA complexes:SRC-1,RAP1GAP [plasma membrane]
Where:
  SRC-1, RAP1GAP = any of RAP1GAP, SRC-1
  2x p-5Y-RET:GDNF:GFRA complexes:SRC-1,RAP1GAP = complex of SRC-1, RAP1GAP, 2x p-5Y-RET:GDNF:GFRA complexes
PMID: 20877310, 14766744

(24) PKA phosphorylates RET:GDNF:GFRA dimer
Serine (S) 696 in RET is phosphorylated by protein kinase A. Mutation of this serine almost completely inhibits the ability of RET to activate the small GTPase Rac1 and stimulate formation of cell lamellipodia (Fukuda et al. 2002). Homozygous knock-in mice carrying this mutation lacked enteric neurons in the distal colon, resulting from a migration defect of enteric neural crest cells (Asai et al. 2006). The effects of the S696 RET mutant could be alleviated by simultaneous mutation of Tyrosine-687 (Fukuda et al. 2002). Activation of PKA by forskolin was found to impair the recruitment of SHP2 to RET and negatively affect ligand-mediated neurite outgrowth (Perrinjaquet et al. 2010). Mutation of S696 enhanced SHP2 binding and eliminated the effect of forskolin on ligand-induced neurite outgrowth.
Reaction: 2x RET:GFRA:GDNF complexes [plasma membrane] + 6 ATP [cytosol] -> 6 ADP [cytosol] + 2x p-S696-RET:GFRA:GDNF complexes [plasma membrane]
Catalysed by: Protein kinase A catalytic subunit [cytosol], protein serine/threonine kinase activity (EC 2.7.11.-)
Where:
  2x p-S696-RET:GFRA:GDNF complexes = complex of 2 p-S696-RET:GFRA:GDNF complexes
  p-S696-RET:GFRA:GDNF complexes = any of p-S696-RET:GFRA1,GFRA3:ARTN, p-S696-RET:GFRA4:PSPN, p-S696-RET:GFRA1,GFRA2:GDNF,NRTN
  p-S696-RET:GFRA1,GFRA3:ARTN = complex of p-S696-RET:GFRA1,GFRA3, ARTN
  p-S696-RET:GFRA1,GFRA3 = complex of RET, GFRA1,GFRA3
  p-S696-RET:GFRA4:PSPN = complex of p-S696-RET:GFRA4, PSPN
  p-S696-RET:GFRA4 = complex of RET, GFRA4
  p-S696-RET:GFRA1,GFRA2:GDNF,NRTN = complex of GDNF,NRTN, p-S696-RET:GFRA1,GFRA2
  p-S696-RET:GFRA1,GFRA2 = complex of RET, GFRA1, GFRA2
  Protein kinase A catalytic subunit = any of PRKACA, PRKACB, PRKACG
PMID: 17050626, 20682772, 11886862

Genes (41): ARTN, DOK1, DOK2, DOK4, DOK5, DOK6, FRS2, GAB1, GAB2, GDNF, GFRA1, GFRA2, GFRA3, GFRA4, GRB10, GRB2, GRB7, IRS2, MAPK7, NRTN, PDLIM7, PIK3CA, PIK3CB, PIK3CD, PIK3R1, PIK3R2, PIK3R3, PLCG1, PRKACA, PRKACB, PRKACG, PRKCA, PSPN, PTPN11, RAP1GAP, RET, SHANK3, SHC1, SHC3, SOS1, SRC